MNXR201945: reaction in the MetaNetX namespace

Reaction: CTP (MNXM1103718) [side 1] + dCMP (MNXM266) [side 2] = CTP (MNXM1103718) [side 2] + dCMP (MNXM266) [side 1]
Mass and charge balanced. Transport between compartments.

The same reaction in each source database:
- Rhea 73615: dCMP(in) + CTP(out) = dCMP(out) + CTP(in)
